GMP biosynthesis in Brucella melitensis biotype 1 (strain ATCC 23456 / CCUG 17765 / NCTC 10094 / 16M)

Class: Purine metabolism

Sub-pathway: GMP from XMP (L-Gln route)
Step 1 of 1: GMP synthase [glutamine-hydrolyzing], gene guaA (BMEII0887), UniProt Q8YBL2, EC 6.3.5.2
  XMP + L-glutamine + ATP + H2O = GMP + L-glutamate + AMP + diphosphate + 2 H(+) [RHEA:11680]
  Function: Catalyzes the synthesis of GMP from XMP.
  Evidence for the pathway: by sequence model
